# myosin phosphatase Rho-interacting protein
KEGG ortholog K23792
Symbol: MPRIP

[Functional classification]
  KEGG Orthology (KO) > Brite Hierarchies > Protein families: signaling and cellular processes > Domain-containing proteins not elsewhere classified
  Domain-containing proteins not elsewhere classified > Pleckstrin homology (PH) domain-containing proteins > Other PH domain-containing proteins

[Genes in model organisms]
  Homo sapiens (human): MPRIP
  Mus musculus (house mouse): Mprip
  Drosophila melanogaster (fruit fly): osp
  Caenorhabditis elegans (nematode): F10G8.8
  Rattus norvegicus (rat): Mprip
  Danio rerio (zebrafish): 101884217, mpripb, mpripa

[References]
  Surks HK et al. Myosin phosphatase-Rho interacting protein. A new member of the myosin phosphatase complex that directly binds RhoA. J Biol Chem 278:51484-93 (2003) doi:10.1074/jbc.M305622200
